Relations of Homo sapiens O-propanoylcarnitine in Recon X, through Pathway Commons
Pathway Commons derived these pairs by rule from the database's reactions. Any PMIDs belong to those reactions, and may not test the pair.

O-propanoylcarnitine is produced from (R)-carnitine [PMID 4475632, 5810070, 12133002]; propionyl-CoA(4-) [PMID 4475632, 5810070, 12133002].
O-propanoylcarnitine is used to produce (R)-carnitine [PMID 4475632, 5810070, 12133002]; propionyl-CoA(4-) [PMID 4475632, 5810070, 12133002].
O-propanoylcarnitine reacts with coenzyme A(4-) [PMID 4475632, 5810070, 12133002].